Biosynthesis of tilivalline, 9-deoxy tilivalline, dihydroxy tilivalline, dehydro tilivalline and 1 more in Klebsiella oxytoca

Organism: Klebsiella oxytoca (NCBI taxon 571)
Biosynthetic class: NRPS, Type I (release by reductive release)
Locus: HG425356.1. Evidence linking the locus to the compound: Gene expression correlated with compound production
Annotation: completeness complete, quality questionable.

Compounds
tilivalline: C20H19N3O2, 333.1477 Da; SMILES C1C[C@H]2[C@@H](NC3=C(C=CC=C3O)C(=O)N2C1)C4=CNC5=CC=CC=C54; bioactivity: cytotoxic, enterotoxic; structure evidence: Mass spectrometry; database ids pubchem:128363
9-deoxy tilivalline: C20H19N3O, 317.1528 Da; SMILES O=C1C2=C(C=CC=C2)N[C@@H](C3=CNC4=C3C=CC=C4)[C@@]5([H])N1CCC5; structure evidence: Mass spectrometry
dihydroxy tilivalline: C20H19N3O3, 349.1426 Da; SMILES O=C1C2=C(C(O)=CC(O)=C2)N[C@@H](C3=CNC4=C3C=CC=C4)[C@@]5([H])N1CCC5; structure evidence: Mass spectrometry
dehydro tilivalline: C20H17N3O2, 331.1321 Da; SMILES O=C1C2=C(C(O)=CC=C2)N[C@@H](C3=CNC4=C3C=CC=C4)[C@@]5([H])N1C=CC5; structure evidence: Mass spectrometry
dihydroxy-dehydro tilivalline: C20H17N3O3, 347.1270 Da; SMILES O=C1C2=C(C(O)=CC(O)=C2)N[C@@H](C3=CNC4=C3C=CC=C4)[C@@]5([H])N1C=CC5; structure evidence: Mass spectrometry

Genes, in cluster order
CDG76945.1 (305 aa, + strand): Nitrogen assimilation regulatory protein Nac. predicted role: regulatory
CDG76946.1 (316 aa, + strand): Alkanesulfonate utilization operon LysR-family regulator CbI. predicted role: regulatory
CDG76947.1 (307 aa, + strand): L,D-transpeptidase ErfK
pseudo3498_4106 (125 aa, - strand): Glutathione S-transferase, unnamed subgroup 2. predicted role: biosynthetic, additional; domains GST_N_3; EC 2.5.1.18
CDG76949.1 (301 aa, + strand): Glycine cleavage system transcriptional activator GcvA. predicted role: regulatory
mfsX (CDG76950.1; 410 aa, + strand): permease of the major facilitator superfamily protein. predicted role: transport
uvrX (CDG76951.1; 740 aa, + strand): Excinuclease ABC subunit A paralog of unknown function. predicted role: transport
hmoX (CDG76952.1; 505 aa, - strand): 4-hydroxyphenylacetate 3-monooxygenase. EC 1.14.14.9
adsX (CDG76953.1; 649 aa, - strand): 2-Amino-2-deoxy-isochorismate synthase. predicted role: biosynthetic, additional; EC 4.1.3.-
icmX (CDG76954.1; 210 aa, - strand): Isochorismatase of siderophore biosynthesis. predicted role: biosynthetic, additional; EC 3.3.2.1
dhbX (CDG76955.1; 261 aa, - strand): 2,3-dihydro-2,3-dihydroxybenzoate dehydrogenase. predicted role: biosynthetic, additional; domain order PKS_KR; EC 1.3.1.28
aroX (CDG76956.1; 389 aa, - strand): 2-keto-3-deoxy-D-arabino-heptulosonate-7- phosphate synthase II. EC 2.5.1.54
npsA (CDG76957.1; 506 aa, + strand): non-ribosomal peptide synthetase. predicted role: biosynthetic, additional; domain order AMP-binding
CDG76958.1 (76 aa, + strand): PCP domain. predicted role: biosynthetic, additional; domain order PCP
npsB (CDG76959.1; 1456 aa, + strand): non-ribosomal peptide synthetase, terminal component. predicted role: biosynthetic; domain order Condensation_LCL - AMP-binding - PCP - TD
CDG76960.1 (165 aa, + strand): transcriptional regulator, MarR family. predicted role: regulatory
CDG76961.1 (59 aa, + strand): hypothetical protein
CDG76962.1 (483 aa, + strand): Putative inner membrane protein. predicted role: transport

Assembly line
Module 0 on npsA (NRPS type1): adenylation selecting 2,3-dihydroxybenzoic acid [Feeding study]
Module 1 on npsB (NRPS type1): condensation (LCL) - adenylation selecting proline [Feeding study]

References: PMID 25157164, PMID 28977734, PMID 28972161, PMID 29389112